BioModels BIOMD0000000643: Musante2017 - Switching behaviour of PP2A inhibition by ARPP-16 - mutual inhibitions

Organism: Mus sp.
Publication: PMID 28613156, doi:10.7554/eLife.24998

Musante2017 - Switching behaviour of PP2A inhibition by ARPP-16 - mutual inhibitions
This model is described in the article:
Reciprocal regulation of ARPP-16 by PKA and MAST3 kinases provides a cAMP-regulated switch in protein phosphatase 2A inhibition.
Musante V, Li L, Kanyo J, Lam TT, Colangelo CM, Cheng SK, Brody AH, Greengard P, Le Novère N, Nairn AC.
Elife 2017 Jun; 6:
Abstract:
ARPP-16, ARPP-19, and ENSA are inhibitors of protein phosphatase PP2A. ARPP-19 and ENSA phosphorylated by Greatwall kinase inhibit PP2A during mitosis. ARPP-16 is expressed in striatal neurons where basal phosphorylation by MAST3 kinase inhibits PP2A and regulates key components of striatal signaling. The ARPP-16/19 proteins were discovered as substrates for PKA, but the function of PKA phosphorylation is unknown. We find that phosphorylation by PKA or MAST3 mutually suppresses the ability of the other kinase to act on ARPP-16. Phosphorylation by PKA also acts to prevent inhibition of PP2A by ARPP-16 phosphorylated by MAST3. Moreover, PKA phosphorylates MAST3 at multiple sites resulting in its inhibition. Mathematical modeling highlights the role of these three regulatory interactions to create a switch-like response to cAMP. Together, the results suggest a complex antagonistic interplay between the control of ARPP-16 by MAST3 and PKA that creates a mechanism whereby cAMP mediates PP2A disinhibition.

Compartments: compartment (size 1)

Species
- A46: initial 9.8; fixed; PR:PR_P56212-2
- A88: initial 0.2; fixed; PR:PR_P56212-2
- M: initial 0; fixed; UniProt Q3U214 Mast3
- PKA: initial 0; fixed; UniProt P05132 Prkaca
- BB: initial 11.8162; fixed; PR:P56212-2
- Complex: initial 1.99587; fixed; GO:0000159

Rules and equations
- kmpp2a = (ModelValue_5 + ModelValue_6) / ModelValue_4
- BB = A46 + ModelValue_1 + kmpp2a
- Complex = (BB - sqrt(BB^2 - 4 * A46 * ModelValue_1)) / 2
- A46bar = A46 / ModelValue_0
- d(A46)/dt = ModelValue_8 * M * (ModelValue_0 - A46) / (ModelValue_9 + ModelValue_22 * A88 / ModelValue_0 + ModelValue_0 - A46) - ModelValue_6 * Complex
- d(A88)/dt = ModelValue_10 * PKA * (ModelValue_0 - A88) / (ModelValue_11 + ModelValue_23 * A46 / ModelValue_0 + ModelValue_0 - A88) - ModelValue_12 * ModelValue_13 * A88 / (ModelValue_14 + A88)
- d(M)/dt = kppx * (ModelValue_2 - M) - ModelValue_15 * A88 * M
- d(PKA)/dt = ModelValue_16 * (ModelValue_3 - PKA) * ModelValue_20^ModelValue_17 / (ModelValue_18^ModelValue_17 + ModelValue_20^ModelValue_17) - ModelValue_19 * A46 * PKA

Parameters
ARPPtot = 10; PP2Atot = 2; MASTtot = 2.7; PKActot = 12; kass = 3.3; kdiss = 0.0033; kcatpp2a = 0.05; kcatmast = 0.0988; kmmast = 0.09; kcatpka = 0.935; kmpka = 1.6; kcatpp1 = 0.5
pp1 = 5; kmpp1 = 1; k88 = 0.01865; kcamp = 0.7; n = 2; KA = 10; k46 = 0.02335; cAMP = 0; a = 0.37526; b = 2.36; kppx = 0.05; ModelValue_0 (Initial for ARPPtot) = 10
ModelValue_18 (Initial for KA) = 10; ModelValue_2 (Initial for MASTtot) = 2.7; ModelValue_3 (Initial for PKActot) = 12; ModelValue_1 (Initial for PP2Atot) = 2; ModelValue_22 (Initial for a) = 0.37526; ModelValue_23 (Initial for b) = 2.36; ModelValue_20 (Initial for cAMP) = 0; ModelValue_19 (Initial for k46) = 0.02335; ModelValue_15 (Initial for k88) = 0.01865; ModelValue_4 (Initial for kass) = 3.3; ModelValue_16 (Initial for kcamp) = 0.7; ModelValue_8 (Initial for kcatmast) = 0.0988
ModelValue_10 (Initial for kcatpka) = 0.935; ModelValue_12 (Initial for kcatpp1) = 0.5; ModelValue_6 (Initial for kcatpp2a) = 0.05; ModelValue_5 (Initial for kdiss) = 0.0033; ModelValue_9 (Initial for kmmast) = 0.09; ModelValue_11 (Initial for kmpka) = 1.6; ModelValue_14 (Initial for kmpp1) = 1; ModelValue_17 (Initial for n) = 2; ModelValue_13 (Initial for pp1) = 5

Initial assignments
- A88 = ARPPtot - A46
- ModelValue_0 = ARPPtot
- ModelValue_18 = KA
- ModelValue_2 = MASTtot
- ModelValue_3 = PKActot
- ModelValue_1 = PP2Atot
- ModelValue_22 = a
- ModelValue_23 = b
- ModelValue_20 = cAMP
- ModelValue_19 = k46
- ModelValue_15 = k88
- ModelValue_4 = kass
- ModelValue_16 = kcamp
- ModelValue_8 = kcatmast
- ModelValue_10 = kcatpka
- ModelValue_12 = kcatpp1
- ModelValue_6 = kcatpp2a
- ModelValue_5 = kdiss
- ModelValue_9 = kmmast
- ModelValue_11 = kmpka
- ModelValue_14 = kmpp1
- ModelValue_17 = n
- ModelValue_13 = pp1